Text mining of the figure suggests these Homo sapiens genes: EIF2A, XBP1, ATF4, SLC7A11, CBS, CTH

Caption: Plausible mechanism of action of the 5a-Ru complex, which exhibits effects on the transsulfuration pathway while evading classical resistance mechanisms. Green arrows indicate positive regulation, while red arrows indicate negative regulation (reproduced with permission from ref. 75, Copyright 2024, Elsevier)
Paper: Cyclometalated complexes: promising metallodrugs in the battle against cancer. Andrés Amaya-Flórez, et al. RSC Med Chem. 2025 Jul 31;16(11). PMC12407109, F7
Pathway figure: Cyclometalated complexes: promising metallodrugs in the battle against cancer
